Organism: Pseudomonas putida (strain W619)

Sub-pathway: (S)-dihydroorotate from bicarbonate
Step 2 of 3: Aspartate carbamoyltransferase catalytic subunit, gene pyrB (PputW619_0466), UniProt B1J355, EC 2.1.3.2
  carbamoyl phosphate + L-aspartate = N-carbamoyl-L-aspartate + phosphate + H(+) [RHEA:20013]
  Function: Catalyzes the condensation of carbamoyl phosphate and aspartate to form carbamoyl aspartate and inorganic phosphate, the committed step in the de novo pyrimidine nucleotide biosynthesis pathway.
  Evidence for the pathway: by sequence model
Step 3 of 3: Dihydroorotase, gene pyrC (PputW619_1115), UniProt B1J4I2, EC 3.5.2.3
  (S)-dihydroorotate + H2O = N-carbamoyl-L-aspartate + H(+) [RHEA:24296]
  Cofactors: Zn(2+)
  Evidence for the pathway: by sequence model

Sub-pathway: orotate from (S)-dihydroorotate (quinone route)
Step 1 of 1: Dihydroorotate dehydrogenase (quinone), gene pyrD (PputW619_1613), UniProt B1J5B5, EC 1.3.5.2
  (S)-dihydroorotate + a quinone = orotate + a quinol [RHEA:30187]
  Cofactors: FMN
  Location: Cell membrane; Peripheral membrane protein
  Function: Catalyzes the conversion of dihydroorotate to orotate with quinone as electron acceptor.
  Evidence for the pathway: by sequence model

Sub-pathway: UMP from orotate
Step 1 of 2: Orotate phosphoribosyltransferase, gene pyrE (PputW619_0181), UniProt B1J4L6, EC 2.4.2.10
  orotidine 5'-phosphate + diphosphate = orotate + 5-phospho-alpha-D-ribose 1-diphosphate [RHEA:10380]
  Cofactors: Mg(2+)
  Evidence for the pathway: by sequence model
Step 2 of 2: Orotidine 5'-phosphate decarboxylase, gene pyrF (PputW619_1417), UniProt B1J5Q0, EC 4.1.1.23
  orotidine 5'-phosphate + H(+) = UMP + CO2 [RHEA:11596]
  Function: Catalyzes the decarboxylation of orotidine 5'-monophosphate (OMP) to uridine 5'-monophosphate (UMP).
  Evidence for the pathway: by sequence model

Pathway: UMP biosynthesis via de novo pathway (pyrimidine metabolism) in Pseudomonas putida (strain W619).
